UMP biosynthesis via de novo pathway in Chlamydia felis (strain Fe/C-56) (Chlamydophila felis)

Class: Pyrimidine metabolism

Sub-pathway: UMP from orotate
Step 1 of 2: Orotate phosphoribosyltransferase, gene pyrE (CF0874), UniProt Q252Z2, EC 2.4.2.10
  orotidine 5'-phosphate + diphosphate = orotate + 5-phospho-alpha-D-ribose 1-diphosphate [RHEA:10380]
  Cofactors: Mg(2+)
  Function: Catalyzes the transfer of a ribosyl phosphate group from 5-phosphoribose 1-diphosphate to orotate, leading to the formation of orotidine monophosphate (OMP).
  Evidence for the pathway: by sequence model
